Increase, Cell death leads to Altered Bone Cell Homeostasis
Key event relationship 2842, AOP-Wiki
Upstream event: Increase, Cell death
Downstream event: Altered Bone Cell Homeostasis

Taxa (evidence): human (low), mouse (moderate), rat (moderate)
Life stages: Adult (moderate), Juvenile (low)
Sex: Male (low), Female (low), Unspecific (moderate)

Part of:
- Deposition of energy leading to occurrence of bone loss (AOP 482)

Description:
With respect to bone, an increase in cell apoptosis can overwhelm bone homeostasis leading to the release of pro-inflammatory factors, such as tumor necrosis factor (TNF)-α, interleukin (IL)-6, and IL-1, that can promote disbalance of bone homeostasis (Fadeel & Orrenius, 2005). For example, increased apoptosis of osteocytes can lead to increased bone resorption and decreased bone deposition. Although the exact mechanism is still debated, it is believed that apoptotic osteocytes release various osteoclast stimulatory factors, such as the receptor activator of nuclear factor kappa B ligand (RANKL), upon death. Neighbouring viable osteocytes also release signals to recruit macrophages/pre-osteoclasts to stimulate osteoclastogenesis, leading to increased bone resorption locally (Jilka, Noble, and Weinstein, 2013; Komori et al., 2013; Plotkin, 2014). Additionally, some studies suggest osteoblast apoptosis may augment bone resorption as the pool of active osteoblasts is reduced and unable to counteract the activity of osteoclasts (Xiong et al., 2013).

Evidence collection:
The strategy for collating the evidence on radiation stressors to support the relationship is described in Kozbenko et al 2022. Briefly, a scoping review methodology was used to prioritize studies based on a population, exposure, outcome, endpoint statement.

Weight of evidence:
Overall weight of evidence: High

Biological plausibility:
The biological rationale for the connection of cell death and altered bone cell homeostasis is well-supported in the literature. Bone homeostasis is regulated by the balanced action of bone-forming osteoblasts and bone-resorbing osteoclasts and by the action of osteocytes, the “mechano-sensing cells” in the compact bone. Research has shown that osteocyte apoptosis-induced bone resorption plays a role in regulating bone homeostasis/bone mass (Komori, 2013). Briefly, apoptotic osteocytes release of osteoclast stimulatory factors that recruit pre-/osteoclasts locally to the apoptotic cell (Jilka, Noble, and Weinstein, 2013; Komori, 2013; O’Brien, Nakashima, and Takayanagi, 2013; Plotkin, 2014; Xiong and O’Brien, 2012). Further osteoblast death may impair bone formation as the pool of active bone-forming osteoblasts decreases.
Regardless of if cells undergo apoptosis or autophagy, death is completed with the removal of the cells through engulfment by scavengers. In these cases, the cells are quietly removed without inflammation, because the integrity of the cytoplasmic membranes is maintained when phagocytosis occurs. In the case of apoptotic osteocytes, scavengers cannot reach osteocytes that are embedded in the compact bone and, thus, any type of osteocyte death will end in the rupture of the cytoplasmic membrane (Komori, 2013). After cell rupture, immunostimulatory factors are released to the bone surface and vascular channels and facilitate the recruitment and activation of macrophages, thereby promoting the production of proinflammatory cytokines that in turn facilitates osteoclastogenesis and bone resorption (Komori, 2013). The relationship between osteocyte apoptosis and increased local bone resorption has been verified by studies showing co-localization of apoptotic osteocytes and recruited osteoclasts, blockade of osteocyte apoptosis reduced bone resorption, and osteocyte apoptosis preceding osteoclast recruitment (Jilka, Noble, and Weinstein, 2013; O’Brien, Nakashima, and Takayanagi, 2013; Plotkin, 2014; Xiong et al., 2013). However, the exact mechanism how apoptotic osteocytes recruit osteoclasts is still debated.
It has been shown that after rupture of the plasma membrane of dead osteocytes immunostimulatory factors such as high-mobility group box 1 (HMGB1) are released, facilitating the recruitment and activation of macrophages, thereby promoting the production of proinflammatory cytokines such as TNF-α, IL-6 and IL-1. IL-6 and IL-1 induce RANKL expression, that in turn facilitates osteoclastogenesis and bone resorption (Jilka, Noble, and Weinstein, 2013; Komori, 2013). Other studies, however, propose that apoptotic osteocytes signal to viable osteocytes in their vicinity to express high ratios of RANKL/OPG (RANKL being the main stimulator of osteoclastogenesis and OPG, osteoprotegerin, its inhibitor) and other pro-osteoclastogenic factors that directly stimulate osteoclast recruitment and enhance the production of mature osteoclasts (O’Brien, Nakashima, and Takayanagi, 2013; Plotkin, 2014).
Autophagy is part of the regulation process of osteoclast differentiation and function and thus linked to bone resorption. Regarding bone resorption, osteoclasts encounter a low oxygen tension in their local environment as they are living at the surface and interior parts of the bone (Shapiro et al., 2014). Different studies have reported that hypoxia via activation of HIF-1α (hypoxia inducing factor-1α) enhances osteoclast differentiation and activity along with autophagic flux (Knowles and Athanasou, 2009). HIF-1α induces the expression of its downstream target BNIP3, which stimulates Beclin-1 release, increases the expression level of autophagic-related genes such as ATG5 and ATG12, recruits LC3 to autophagosome, and enhances the expression of osteoclast genes (nuclear factor of activated T cells 1 (NFATc1), tartrate-resistant acid phosphatase (TRAP), Cathepsin K (CTSK), and matrix-metalloproteinases (MMPs)) (Zhao et al., 2012). It also has been shown that upon activation of the osteoclast receptor RANK, by osteoblast-secreted and osteocyte-secreted RANKL, leads to the recruitment of TRAF6 and an increase of Beclin-1 and ATG5/7/12 with enhanced activation of LC3. Further, formed autophagosomes and lysosomes are directed to the ruffled border where bone resorption takes place (Chatziravdeli et al., 2019; Lacombe, Karsenty, and Ferron, 2013).

Empirical evidence:
The empirical data obtained for this KER strongly supports a link between apoptosis and altered bone cell homeostasis. This evidence comes from studies examining the effects of microgravity exposure and various forms of ionizing radiation, including gamma rays and X-rays, which directly induced apoptosis of bone cells and resulted in a dose-dependent increase in bone resorption and a dose-dependent decrease in bone formation (Aguirre et al., 2009; Chandra et al., 2017; Chandra et al., 2014; Huang et al., 2019; Huang et al., 2018; Li et al., 2020; Li et al., 2015; Liu et al., 2018; Wright et al., 2015).
Incidence concordance
There is some evidence that cell death increases more than bone cell homeostasis is altered following a stressor. In vivo osteoblast apoptosis in rats increased 7- fold while osteoblast numbers decreased 0.25-fold after irradiation with 8 Gy of X-rays (Chandra et al., 2014). Similarly, mice irradiated with 8 Gy of X-rays showed a 4-fold increase in osteoblast apoptosis and a 0.5-fold decrease in osteoblast number (Chandra et al., 2017). In vitro, human bone marrow-derived mesenchymal stem cells (hBMMSCs, osteoblast precursors) irradiated with 8 Gy of X-rays showed a 3-fold increase in apoptosis and osteoblasts subsequently had a 0.5-fold decrease in alkaline phosphatase (ALP) activity (Liu et al., 2018). Huang et al. (2019) showed very similar results in rats with a 4-fold increase in osteoblast apoptosis and a 0.3-fold decrease in ALP activity after irradiation with 2 Gy of gamma rays. Osteoblast irradiated with gamma rays at 10 Gy showed a 3-fold increase in caspase-3 and a 0.7-fold decrease in ALP activity (Li et al., 2015).
Dose Concordance
Current literature provides evidence suggesting a dose concordance relationship between cell death of bone cells and altered bone cell homeostasis. Studies examining the effects of microgravity exposure on osteocytes in vivo have found a significantly increased number of empty lacunae suggesting significantly enhanced osteocyte apoptosis; which coincided with increased osteoclast number/activity and decrease osteoblast number/activity (Aguirre et al., 2009; Yang et al., 2020).
A similar trend was observed in radiation studies of 2-10 Gy X-rays, finding dose-dependent increases in empty lacunae, indicating enhanced osteocyte apoptosis under radiation exposure. The increased apoptosis of osteocytes was accompanied by significant dose-dependent increases in measures of osteoclastogenesis and decreased measures of osteoblastogenesis (Chandra et al., 2014; Wright et al., 2015).
Many studies also examine the dose-concordance relationship between apoptosis of osteoblasts/osteoclasts and altered bone cell homeostasis under microgravity and radiation exposure. Evidence from microgravity exposures, although limited, also support the relationship. Studies show profound increases in osteoblast apoptosis in vitro, as examined by various measures, including Annexin V with FITC/PI and terminal deoxynucleotidyl transferase dUTP nick end labeling (TUNEL) stain, as well as significant increases in cleaved caspases, in-situ nick-end labeling (ISEL) or the ratio of B-cell lymphoma (Bcl)-2 to Bcl-2 associated X protein (Bax). Following microgravity, an increase in cell death in addition to an increase in osteoclast number (Aguirre et al., 2006) or TRAP-positive cells (Wu et al., 2020) and a decrease in ALP activity, a marker of bone deposition, as well as increases in measures of osteoclast bone resorption were observed (Yang et al., 2020). Data on gamma and X-ray radiation-induced osteoblast apoptosis is plentiful, with most studies examining the effects of high doses of ionizing radiation (> 2 Gy). Murine models exposed to high-dose X-ray radiation have shown increased osteoblast apoptosis under 8-12 Gy with accompanying decreased osteoblast and increased osteoclast activity (Chandra et al., 2017; Chandra et al., 2014; Liu et al., 2018). Relatively lower dose studies (0.25-4 Gy) have found significant increases in osteoblast apoptosis resulting in a decrease in ALP activity (Huang et al., 2019; Li et al., 2020; Li et al., 2015).
One study of osteoclast apoptosis under radiation exposure has also revealed interesting results, observing significantly increased apoptosis of osteoclasts, but with enhanced osteoclast activity and bone resorption (Huang et al., 2018). It is proposed that osteoclast apoptosis results in the recruitment macrophages that release inflammatory molecules that directly activate osteoclasts and induce RANK-L expression, ultimately increasing the overall pool of osteoclasts in bone (Huang et al., 2018).
A study performed in osteoblasts observed significant increases in autophagy induction under ionizing radiation exposure, with decreased osteoblast activity (Li et al., 2020).
Time Concordance
A moderate amount of evidence exists in the current literature suggesting a time concordance relationship between apoptosis and altered bone cell homeostasis. Increases in osteoblast and osteocyte apoptosis has been observed as early as 24-72 hours post-irradiation, and as early as day 3 of microgravity exposure. The resulting effects on bone cell homeostasis under microgravity exposure have been observed by days 3-7, and under radiation exposure as early as 3 days post- exposure, indicating a slight delay in the loss of homeostasis after onset of apoptosis (Aguirre et al., 2006; Li et al., 2020; Wright et al., 2015; Yang et al., 2020).
Essentiality
Studies examining the effects of various countermeasures to apoptosis and autophagy of osteoblasts, osteoclasts, and osteocytes suggest a strong relationship between the occurrence of cell death and altered bone cell homeostasis. 1-34 amino-terminal fragment of parathyroid hormone (PTH)1-34 is used to treat osteoporosis by stimulating both osteoblast and osteoclast activity, but with greater stimulation of osteoblasts; it can increase bone deposition by suppressing apoptosis of mature osteoblasts. In a study of the effects of PTH1-34 treatment in mouse tibial bones exposed to 8 Gy X-ray radiation, PTH1-34 was found to fully reverse the effect of radiation on both osteoblast and osteocyte cell death and enhance overall osteoblast number under radiation exposure to vehicle-treated unirradiated controls (Chandra et al., 2014).
α-2-macroglobulin (α2M) is a macromolecular glycoprotein found in plasma that possesses a wide range of biological functions, including radioprotective and anti- inflammatory effects. Treatment of 12 Gy X-ray irradiated hBMMSCs (osteoblast precursors), with 0.25-0.5 mg/mL of α2M was found to dose-dependently decrease cell apoptosis rate of hBMMSCs, as well as dose-dependently increased ALP activity, indicating increased induction of osteoblastogenesis in these cells, and bone deposition, as demonstrated by Alizarin red staining for calcium nodule formation (Liu et al., 2018). Another radioprotective compound known to promote healing in bone fractures is Amifostine (AMI), which protects cells from radiation-induced DNA damage by preventing interaction with reactive oxygen species. In vitro research with bone marrow-derived mesenchymal stem cells (bmMSCs) found that treatment with AMI fully reversed apoptosis induction under 2 Gy gamma radiation, as measured by Annexin V FITC/PI double staining, and ultimately restored ALP activity and calcium deposition by osteoblasts to control levels (Huang et al., 2019).
Glucocorticoids (GCs) are known to induce devastating effects on bone mass and density by decreasing bone remodeling; the mechanism by which this occurs is through suppression of osteoblast differentiation and induction of osteoblast apoptosis. In a study examining transgenic mice, blocking GC signaling of hindlimb unloaded mice was found to fully reverse the effect of microgravity on osteoblast and osteocyte apoptosis, as well as decreasing the production of RANK-L by osteocytes. GC signaling blockade was also found to fully protect the decrease in osteoblast number observed in unloading and restore markers of osteoblast activity, as well as diminish markers of osteoclastogenesis and osteoclast number (Yang et al., 2020).
MicroRNAs (miRNA) are a well-known tool for epigenetically modifying gene expression; many studies have shown that miRNAs may be implicated in bone cell differentiation and suppression of disuse osteopenia through various mechanisms. MiR-655-3p is a miRNA that has been proposed to prevent the induction of osteopenia in simulated microgravity. Inhibition of miR-655-3p was found to profoundly enhance osteoblast apoptosis and decrease ALP activity; microgravity- exposed cells treated with miR-655-3p were fully protected against microgravity-induced apoptosis, and had ALP activity fully restored, indicating microgravity- induced apoptosis of osteoblasts may play a role in decreased bone deposition (Wang et al., 2020b).
One study found that inhibition of autophagy after microgravity reduces osteoclast activity. Both 4-acetylantroquinonol B (4-AAQB) and 3-methyladenine (3-MA) can inhibit autophagy induction. Treatment of osteoclasts with these autophagy inhibitors results in reduced osteoclast activity (Wu et al., 2020).
Treatment of irradiated osteoblasts with doxycycline, an antibiotic compound that inhibits autophagy, was found to fully reverse the increased expression of autophagy proteins ATG5, Beclin-1, and LC3-II/LC3-I, while also substantially increasing ALP activity under 0.25-4 Gy radiation (Li et al., 2020). Similarly, treatment with α-2-macroglobulin, a glycoprotein with diverse cellular functions, was found to reverse radiation-induced autophagy induction and increase ALP activity, restoring them to near-control levels (Liu et al., 2018). These results suggest autophagy induction in osteoblasts may also play a role in the suppression of bone deposition observed under radiation exposure.

Uncertainties and inconsistencies:
- The exact mechanism by which apoptotic osteocytes recruit osteoclasts is disputed. Some studies support the notion that apoptotic osteocytes in bone cannot be engulfed by phagocytes, due to physical restriction, and thus allow for rupture of the cell membrane; this allows for the release of a variety of osteoclast stimulatory factors that directly enhance bone resorption (Jilka, Noble, and Weinstein, 2013; Komori et al., 2013). Other studies, however, propose that dying osteocytes signal to viable osteocytes in their vicinity to release osteoclast stimulatory molecules, which then enhance osteoclast activity (O’Brien, Nakashima, and Takayanagi, 2013; Plotkin, 2014). Further research in this area may aid in elucidating the mechanisms of osteoclast recruitment directed to apoptotic osteocytes.

Known modulating factors:
Modulating factor | Details | Effects on the KER | References
Genotype | Transgenic mice showed no effect of microgravity on apoptosis. | Microgravity effect on TRAP-5b was partially reversed in transgenic mice. Microgravity effect on OCN activity was fully reversed in transgenic mice. | Yang et al., 2020
Drug | α2M | Treatment at 0.25 and 0.5 mg/mL slightly restored ALP activity and decreased the rate of apoptosis. | Liu et al., 2018
Drug | Amifostine | Treatment returned both apoptosis and ALP activity to control levels. | Huang et al., 2018
Drug | Doxycycline autophagy inhibitor | Treatment slightly reduced the increase in apoptosis and autophagy and slightly increased ALP activity. | Li et al., 2020
Drug | Sem3a | Treatment after 2 Gy irradiation stimulated an increase in cell apoptosis and decreased bone resorption. | Huang et al., 2018
Drug | 4-AAQB | Treatment reduced autophagy and decreased the number of TRAP+ cells. | Wu et al., 2020

Quantitative understanding:
The following are a few examples of quantitative understanding of the relationship. All data is statistically significant unless otherwise indicated.

Response-response relationship:
Dose/Incidence Concordance- Apoptosis
Reference | Experiment Description | Result
Aguirre et al., 2006 | In vivo. Female Swiss Webster mice (C57BL/6 genetic background) were suspended via their tail to stimulate microgravity conditions. Bone resorption was determined by evaluating osteoclast number. Osteocyte and osteoblast apoptosis were detected. | Following tail suspension of mice, significant increases in osteocyte and osteoblast apoptosis were observed by day 3. There was a maximum increase of ~2.3-fold and ~1.8-fold in cortical and cancellous osteocyte apoptosis, respectively, on day 7. A ~2.6- fold increase in osteoblast apoptosis was measured at day 3 and sustained until day 7. This was associated with a significant 0.53-fold decrease in osteoblast number on day 3, which was restored to above controls on day 18 as it increased by 1.9-fold compared to the group without tail suspension. A 4.6-fold increase was observed in osteoclast number on day 18 relative to controls.
Yang et al., 2020 | In vitro. Male 14-week-old wildtype and transgenic mice (CD1 background) were unloaded using tail suspension. Apoptosis was measured by TUNEL staining. Bone blood serum markers were measured via enzyme-linked immunosorbent assay (ELISA) for osteocalcin (OCN) as an indicator for bone formation, and TRAP-5b as an indicator for bone resorption. In bone sections, osteoclasts and osteoblasts were identified by hematoxylin, eosin and TRAP staining. | Hindlimb unloaded wildtype mice had an overall ~2.7-fold increase in osteocyte apoptosis, as well as a 3-fold increase in osteoblast apoptosis after 7 days of unloading. At day 7 and 28, significantly reduced number of osteoblasts (~0.3-fold and ~0.7-fold) was found in conjunction with reduced ALP (~0.4-fold and ~0.6-fold) gene expression. Further, serum marker OCN was significantly reduced (~0.5-fold and ~0.6-fold) at both time points indicating impaired bone formation. In contrast, at day 7 and 28, significantly increased number of osteoclasts (~13-fold and ~2.1-fold) was found in conjunction with increased cathepsin K (~8-fold and ~4.3-fold) gene expression. Further, serum marker TRAP5b was significantly increased (~3.5-fold and ~2-fold, respectively) at day 7 and 28 indicating increased bone resorption.
Wright et al., 2015 | In vivo. The right hindlimbs of 20-week-old male C57BI/6 mice were irradiated with 2 Gy of X-rays at a rate of 1.6 Gy/min. Apoptotic osteocytes were measured by TUNEL. Osteoclast number was determined by TRAP stain. In vitro. Osteocyte-like cells (MLO-Y4) and osteoblast cells (MC3T3) were irradiated with 0-20 Gy X-rays. Annexin V was used as a marker of cellular apoptosis. | In vivo. 2 Gy X-ray exposure resulted in a 2.5-fold increase in percentage of apoptotic osteocytes in trabecular bone. Osteoclast number increased significantly by ~1.8-fold after 2 Gy irradiation in the right hindlimb. In vitro, exposure to increasing doses of radiation from 0-20 Gy led to a linear dose- dependent increase in osteocyte apoptosis (MLO-Y4 cell culture) up to ~13.7-fold above controls at 20 Gy. Osteoblast apoptosis (MC3T3 cell culture) similarly increased in a dose-dependent fashion from 4-20 Gy, with a maximum increase of ~2.5-fold at 20 Gy (only significant increase). Osteoclasts increased significantly in MLO-Y4 coculture at 8 Gy, and calvarial osteoblasts decreased by ~0.5-fold at 10 Gy.
Chandra et al., 2014 | In vivo. 4-month-old female rats were irradiated with 16 Gy of small animal radiation research platform (SARRP) X-rays, fractionated into two 8 Gy doses at a rate of 1.65 Gy/min. TUNEL staining in tibial trabecular bone was performed to determine osteoblast apoptosis. Osteoblast number was determined using static histomorphometry. | Exposure to 16 Gy X-rays increases osteoblast apoptosis by ~7-fold and resulted in a ~0.25-fold decrease in osteoblast number. A significant decrease in osteoclast surface was also observed and is inconsistent with other radiation studies. The authors suggest the imbalance of radiation effects may lead to relatively higher osteoclast activity compared to osteoblast activity, leading to overall bone resorption.
Chandra et al., 2017 | In vivo. Male C57BL/6 mice (8–10 weeks) were exposed to 8 Gy X-ray radiation at a rate of 1.65 Gy/min. Apoptosis was determined with a TUNEL assay. Osteoblast number was determined by static histomorphometry. | 8 Gy radiation exposure led to a ~3.9-fold increase in the number of TUNEL-positive osteoblasts and a ~0.5-fold decrease in osteoblast number.
Liu et al., 2018 | In vitro. hBMMSCs were irradiated with 8 Gy of X-rays at a rate of 1.24 Gy/min. Apoptosis was measured with using an Annexin V-FITC staining kit. ALP activity was determined with a kit, and bone deposition was determined by Alizarin red staining. | Apoptosis rate of osteoblast precursor cells (hBMMSCs) exposed to 8 Gy X-ray radiation increased ~3-fold, resulting in a ~0.5-fold decrease in ALP activity and bone deposition, as measured by optical density of calcium nodules.
Huang et al., 2019 | Ex vivo. bmMSCs from the tibiae and femur of rats were irradiated with 2 Gy of 60Co gamma rays at a rate of 0.83 Gy/min. Apoptosis was determined with Annexin V staining. bmMSCs were analyzed for changes in bone cell function following irradiation through measuring levels of ALP. | Exposure to 2 Gy gamma radiation resulted in a ~4-fold increase in osteoblast apoptosis and led to a significant ~0.3-fold decrease in ALP activity.
Li et al., 2020 | In vitro. Osteoblastic MC3T3-E1 cells of mice were irradiated with 0.25, 0.5, 1, 2, or 4 Gy of X-ray radiation. Apoptosis was determined by the Bcl-2/Bax ratio through western blot as well as caspase-3 activity with an assay kit. ALP activity was determined with an assay kit. | X-ray radiation exposure resulted in a significant, dose-dependent decrease in the Bcl- 2/Bax ratio at 0-4 Gy with a maximum decrease of ~0.6-fold below controls at 4 Gy, indicating a significant shift of osteoblasts towards apoptosis. There was also a dose- dependent increase in caspase-3 activity at 0.5-4 Gy with significant increases at 0.5 Gy and greater and a maximum increase of 1.6-fold above controls at 4 Gy. This was accompanied by a dose dependent linear decrease in ALP activity with significant decreases at 0.5 Gy and greater, and a maximum decrease of ~0.3-fold below controls at 4 Gy.
Li et al., 2015 | In vitro. Calvarial osteoblasts of Male rats were irradiated using 0, 1, 2, 5, 10 Gy of 137Cs gamma rays at a rate of 0.76 Gy/min. Reverse transcription quantitative polymerase chain reaction (RT-qPCR) was used to determine caspase-3 levels and apoptosis was measured by Annexin v fluorescence. ALP activity was determined to measure osteoblastogenesis. | Osteoblasts exposed to 1-10 Gy radiation observed an exponential dose-dependent increase in caspase-3 with significant increases at 5 and 10 Gy and a maximum increase of 3-fold above controls at 10 Gy. A maximum increase in osteoblast apoptosis was observed under 2 Gy at ~1.6-fold above control, with the first significant increase at 1 Gy. This resulted in a roughly inverse-exponential dose-dependent decrease in ALP activity down to ~0.7-fold below controls at 10 Gy, with the first significant increase at 5 Gy.
Huang et al., 2018 | In vitro. Murine RAW264.7 macrophage cells were irradiated with 2 Gy of gamma rays at a rate of 0.83 Gy/min. Annexin V- FITC/PI was used as a measure for apoptosis. TRAP staining was used to determine osteoclast differentiation. | Exposure of RAW264.7 osteoclast cells to 2 Gy gamma radiation had a 5.26-fold increase in apoptosis percentage, from 1.86% to 9.78%. This resulted in a 2-fold increase in TRAP-stained cell number and 2.4-fold increase in total resorption area.
Dose/Incidence concordance- Autophagy
Reference | Experiment Description | Result
Li et al., 2020 | In vitro. Osteoblastic MC3T3-E1 cells of mice were irradiated with 0.25, 0.5,1,2, and 4 Gy of X-ray radiation. Autophagy markers were determined by western blot. ALP activity was determined by an assay kit. | X-ray irradiation of osteoblasts linearly and dose-dependently increased LC3II/LC3I protein expression up to ~2.5-fold above controls under 1 Gy, after which it remained consistently elevated under 2 and 4 Gy. There were also dose-dependent increases in ATG5 and Beclin-1 up to ~1.75- and 3-fold above controls under 4 Gy, respectively. These increases in markers of autophagy induction were accompanied by substantial, dose-dependent inverse-exponential decrease in ALP activity down to 0.3-fold below control levels under 2 Gy

Time scale:
Time Concordance
Reference | Experiment Description | Result
Aguirre et al., 2009 | In vivo. Female Swiss Webster mice (C57BL/6 genetic background) were suspended via their tail to stimulate microgravity conditions. Bone homeostasis (biomechanical testing, bone histomorphometry) was assessed in lumbar vertebra (L1-L5). Bone resorption was determined by evaluating osteoclast number. Osteocyte and osteoblast apoptosis were detected by ISEL. | Hindlimb unloading of mice led to significant increase in cortical and trabecular osteocyte apoptosis and osteoblast apoptosis on day 3 of unloading, which remained increased up to day 18. Control mice had an increase in osteoblast apoptosis on day 18 such that the increased apoptosis under unloading conditions was non-significant on that day. Osteoblast number was significantly decreased by day 3 of unloading, returned to control levels by day 7, and surpassed controls by 2-fold on day 18. Significantly increased osteoclast number was not observed until day 18 of unloading.
Yang et al., 2020 | In vitro. Male 14-week-old wildtype and transgenic mice (CD1 background) were unloaded using tail suspension. The tibia were scanned via micro-CT at 28 days after un-loading. Apoptosis was measured by TUNEL staining. Bone blood serum markers were measured via ELISA for OCN as indicator for bone formation, and TRAP-5b as indicator for bone resorption. In bone sections osteoclasts and osteoblasts were identified by hematoxylin, eosin and TRAP staining. | On day 7 of unloading, ALP decreased ~0.4-fold and OCN decreased ~0.5-fold, while TRAP-5b increased ~3.5-fold, indicating enhanced osteoclast activity and decreased osteoblast activity. This was further shown by a ~13-fold increase in osteoclast number and 3.7-fold decrease in osteoblast number on day 7 of unloading. On day 28 of unloading, there were further decreases in osteoblastogenesis markers (~0.6-fold decrease in ALP activity and 0.6-fold decrease in OCN expression), and an overall 3-fold decrease in osteoblast number. Osteocyte and osteoblast apoptosis under in vitro simulated microgravity was increased by ~2-3-fold by day 7 of unloading. Significant decreases in several markers of osteoblastogenesis were observed on day 7, which were attenuated relative to contemporaneous controls on day 28. A similar trend was observed for osteoclastogenesis.
Wright et al., 2015 | In vivo. The right hindlimbs of 20-week-old male C57BI/6 mice were irradiated with 2 Gy of X-rays at a rate of 1.6 Gy/min. Apoptotic osteocytes were measured by TUNEL. Osteoclasts and osteoblasts as measures of altered bone cell homeostasis were determined by TRAP. In vitro. Osteocyte-like cells (MLO-Y4) and osteoblast cells (MC3T3) were irradiated with 2-20 Gy X-rays. Annexin V was used as a marker of cellular apoptosis. | In vitro radiation exposure of osteocytes (MLO-Y4) resulted in significant increases in apoptosis by 24 hours post-exposure, which increased several-fold by 48 hours. Osteoblast (MC3T3) apoptosis was also increased by 24 hours post-irradiation and remained increased up to 48 hours. Calvarial osteocyte apoptosis was not increased until 10 days post-irradiation. In vivo radiation exposure resulted in significant increase in hindlimb trabecular osteocyte apoptosis at 7 days post-irradiation. Significantly increased osteoclast number was observed at around the same time at 1 week post- irradiation, however, no significant changes in osteoblast number were observed.
Li et al., 2020 | In vitro. Osteoblastic MC3T3-E1 cells of mice were irradiated with 0.25, 0.5, 1, 2, or 4 Gy of X-ray radiation. Apoptosis was determined by the Bcl-2/Bax ratio through western blot as well as caspase-3 activity with an assay kit. ALP activity was determined with an assay kit. All endpoints were measured 72h post-irradiation. | X-ray radiation exposure from 0.25-4 Gy led to a dose-dependent decrease in the Bcl- 2/Bax ratio down to 40% below controls, indicating a significant shift of osteoblasts towards apoptosis. There was also a dose-dependent increase in caspase-3 activity from 0.5-4 Gy up to 1.6-fold above controls. This was accompanied by a dose dependent linear decrease in ALP activity down to 0.3-fold below controls under 4 Gy.
Chandra et al., 2014 | In vivo. 3-month-old female rats were irradiated with 16 Gy of SARRP X-rays, fractionated into two 8 Gy doses at a rate of 1.65 Gy/min. TUNEL staining in tibial trabecular bone was performed to determine osteoblast apoptosis. Osteoblast number was determined using static histomorphometry. | Exposure to 16 Gy X-rays increases osteoblast apoptosis by ~7-fold at 2 weeks post-irradiation and resulted in a ~0.25-fold decrease in osteoblast number by day 28 post-irradiation. A significant decrease in osteoclast surface was also observed on day 28 post-irradiation and is inconsistent with other radiation studies. The authors suggest the imbalance of radiation effects may lead to relatively higher osteoclast activity compared to osteoblast activity, leading to overall bone resorption.
Chandra et al., 2017 | In vivo. An experiment was conducted on male C57BL/6 mice (8–10 weeks) exposed to 8 Gy X-ray radiation at a rate of 1.65 Gy/min. Apoptosis was determined with a TUNEL assay. Osteoblast number was determined by static histomorphometry. | 8 Gy radiation exposure led to a ~3.9-fold increase in the number of TUNEL-positive osteoblasts 2 weeks after irradiation and a 0.5-fold decrease in osteoblast number 4 weeks after irradiation.
Liu et al., 2018 | In vitro. hBMMSCs were irradiated with 12 Gy of X-rays at a rate of 1.24 Gy/min. Apoptosis was measured using an Annexin V-fluorescein isothiocyanate staining kit. ALP activity was determined with a kit, and bone deposition was determined by Alizarin red staining. | Apoptosis rate of osteoblast precursor cells (human bone marrow mesenchymal stem cells) exposed to 12 Gy X-ray radiation increased 3-fold after 24h, resulting in a 0.5-fold decrease in ALP activity after 1 week and bone deposition after 3 weeks, as measured by optical density of calcium nodules.

Feedback loops:
Not Identified

Taxonomic applicability:
The evidence for the taxonomic applicability to humans is low as majority of the evidence is from in vitro human-derived cells. The relationship is supported by mice and rat models using male and female animals. The relationship is plausible at any life stage. However, most studies have used adult animal models.

References:
Aguirre, J. I. et al. (2006), "Osteocyte apoptosis is induced by weightlessness in mice and precedes osteoclast recruitment and bone loss", Journal of Bone and Mineral Research, Vol. 21/4, Wiley, https://doi.org/10.1359/jbmr.060107.
Bang, C., and Thum, T. (2012), “Exosomes: New players in cell-cell communication”, The International Journal of Biochemistry & Cell Biology, Vol. 44, Elsevier, Amsterdam, https://doi.org/10.1016/j.biocel.2012.08.007
Chandra, A. et al. (2017), "Suppression of Sclerostin Alleviates Radiation-Induced Bone Loss by Protecting Bone-Forming Cells and Their Progenitors Through Distinct Mechanisms", Journal of Bone and Mineral Research, Vol. 32/2, Wiley, https://doi.org/10.1002/jbmr.2996.
Chandra, A. et al. (2014), "PTH1-34 Alleviates Radiotherapy-induced Local Bone Loss by Improving Osteoblast and Osteocyte Survival", Bone, Vol. 67/1, Elsevier, Amsterdam, https://doi.org/10.1016/j.bone.2014.06.030.PTH1-34.
Chatziravdeli, V., G. N. Katsaras and G. I. Lambrou. (2019), "Gene Expression in Osteoblasts and Osteoclasts Under Microgravity Conditions: A Systematic Review", Current Genomics, Vol. 20/3, Bentham Science Publishers, https://doi.org/10.2174/1389202920666190422142053.
Debnath, J., E. H. Baehrecke and G. Kroemer. (2005), “Does Autophagy Contribute To Cell Death?”, Autophagy, Vol. 1/2, Informa, London, https://doi.org/10.4161/auto.1.2.1738
Donaubauer, A. J. et al. (2020), "The influence of radiation on bone and bone cells—differential effects on osteoclasts and osteoblasts", International Journal of Molecular Sciences, Vol. 21/17, MDPI, Basel, https://doi.org/10.3390/ijms21176377.
Fadeel, B. and Orrenius, S. (2005), “Apoptosis: a basic biological phenomenon with wide-ranging implications in human disease”, Journal of Internal Medicine, Vol. 258/6, Wiley, https://doi.org/10.1111/j.1365-2796.2005.01570.x.
Fan, Y. and Zong, W. (2013), “The cellular decision between apoptosis and autophagy”, Chinese Journal of Cancer, Vol. 32/3, Department of Molecular Genetics and Microbiology, https://doi.org/10.5732/cjc.012.10106https://doi.org/10.5732/cjc.012.10106Huang, B. et al. (2019), "Amifostine suppresses the side effects of radiation on BMSCs by promoting cell proliferation and reducing ROS production", Stem Cells International, Vol. 2019, Hindawi, https://doi.org/10.1155/2019/8749090.
Huang, B. et al. (2018), "Sema3a inhibits the differentiation of raw264.7 cells to osteoclasts under 2gy radiation by reducing inflammation", PLoS ONE, Vol. 13/7, PLOS, San Francisco, https://doi.org/10.1371/journal.pone.0200000.
Jilka, R. L., B. Noble and R. S. Weinstein. (2013), "Osteocyte Apoptosis", Bone, Vol. 54/2, Elsevier, Amsterdam, https://doi.org/10.1016/J.BONE.2012.11.038.
Knowles, H. J., and Athanasou, N. A. (2009), “Acute hypoxia and osteoclast activity: A balance between enhanced resorption and increased apoptosis”, Journal of Pathology, Vol. 218/2, Wiley, https://doi.org/10.1002/PATH.2534
Kobayashi, S. (2015), “Choose Delicately and Reuse Adequately: The Newly Revealed Process of Autophagy”. Biological and Pharmaceutical Bulletin, Vol. 38/8, J- ST.
Komori, T. (2013), "Functions of the osteocyte network in the regulation of bone mass", Cell and Tissue Research, Vol. 352, Nature, https://doi.org/10.1007/s00441-012-1546-x.
Kozbenko, T. et al. (2022), “Deploying elements of scoping review methods for adverse outcome pathway development: a space travel case example”, International Journal of Radiation Biology, Vol. 98/12. https://doi.org/10.1080/09553002.2022.2110306
Lacombe, J., G. Karsenty and M. Ferron. (2013), "Regulation of lysosome biogenesis and functions in osteoclasts", Cell Cycle, Vol. 12/17, Informa, London, https://doi.org/10.4161/cc.25825.
Levine, B. and G. Kroemer. (2008), "Autophagy in the Pathogenesis of Disease", Cell, Vol. 132/1, Elsevier, Amsterdam, https://doi.org/10.1016/j.cell.2007.12.018.
Li, R. et al. (2020), "Effect of autophagy on irradiation‑induced damage in osteoblast‑like MC3T3‑E1 cells", Molecular Medicine Reports, Spanditos Publications, https://doi.org/10.3892/mmr.2020.11425
Li, X. F. et al. (2015), "Inhibitory effects of autologous γ-irradiated cell conditioned medium on osteoblasts in vitro", Molecular Medicine Reports, Vol. 12/1, Spanditos Publications, https://doi.org/10.3892/mmr.2015.3354.
Liu, Y. et al. (2018), “Protective Effects of a-2-Macroglobulin on Human Bone Marrow Mesenchymal Stem Cells in Radiation injury”, Molecular Medicine Reports, Vol. 18/5, Spanditos Publications, https://doi.org/10.3892/mmr.2018.9449.
Liu, W. et al. (2015), “Osteoprotegerin Induces Apoptosis of Osteoclasts and Osteoclast Precursor Cells via the Fas/Fas Ligand Pathway”, PLOS ONE, Vol. 10/11, PLOS, San Francisco, https://doi.org/10.1371/journal.pone.0142519
Medina, D. L. et al. (2011), “Transcriptional Activation of Lysosomal Exocytosis Promotes Cellular Clearance”, Vol. 21/3, Elsevier, Amsterdam, https://doi.org/10.1016/j.devcel.2011.07.016
Mizushima, N., and Komatsu, M. (2011), “Autophagy: Renovation of Cells and Tissues”, Cell, Vol. 147/4, Elsevier, Amsterdam, https://doi.org/10.1016/j.cell.2011.10.026
Mizushima, N., Yoshimori, T., and Levine, B. (2010), “Methods in Mammalian Autophagy Research”, Cell, Vol. 140/3, Elsevier, Amsterdam, https://doi.org/10.1016/j.cell.2010.01.028https://doi.org/10.1016/j.cell.2010.01.028https://doi.org/10.1016/j.cell.2010.01.028https://doi.org/10.1016/j.cell.2010.01.028
Nakamura, T. et al. (2007), “Estrogen Prevents Bone Loss via Estrogen Receptor α and Induction of Fas Ligand in Osteoclasts”, Cell, Vol 130/5, Elsevier, Amsterdam, https://doi.org/10.1016/j.cell.2007.07.025
O’Brien, C. A., T. Nakashima and H. Takayanagi. (2013), "Osteocyte Control of Osteoclastogenesis", Bone, Vol. 54/2, Elsevier, Amsterdam, https://doi.org/10.1016/j.bone.2012.08.121.
Plotkin, L. I. (2014), "Apoptotic osteocytes and the control of Targeted Bone Resorption", Current Osteoporosis Reports, Vol. 12/1, Nature, https://doi.org/10.1007/s11914-014-0194-3.
Shapiro, I. et al. (2014), “Boning up on autophagy The role of autophagy in skeletal biology”, Autophagy, Vol. 10/1, Landes Bioscience, https://doi.org/10.4161/auto.26679
Soysa, N. S. and N. Alles. (2019), “Positive and negative regulators of osteoclast apoptosis”, Bone Reports, Vol 11, Elsevier, Amsterdam, https://doi.org/10.1016/j.bonr.2019.100225
Wang, S. et al. (2020a), “The Role of Autophagy and Mitophagy in Bone Metabolic Disorders”, International journal of biological sciences, Vol. 16/14, Ivyspring International Publisher, https://doi.org/10.7150/ijbs.46627
Wang, Y. et al. (2020b), "Targeted Overexpression of the Long Noncoding RNA ODSM can Regulate Osteoblast Function In Vitro and In Vivo", Cell Death and Disease, Vol. 11, Springer Nature, Berlin, https://doi.org/10.1038/s41419-020-2325-3
Wright, L. E. et al. (2015), "Single-Limb Irradiation Induces Local and Systemic Bone Loss in a Murine Model", Journal of Bone and Mineral Research, Vol. 30/7, Wiley, https://doi.org/10.1002/jbmr.2458.
Wu, C. H. et al. (2020), "4-Acetylantroquinonol B Inhibits Osteoclastogenesis By Inhibiting the Autophagy Pathway in a Simulated Microgravity Model", International Journal of Molecular Sciences, Vol. 21/18, MDPI, Basel, https://doi.org/10.3390/ijms21186971.
Xiong, J. and C. A. O’Brien. (2012), "Osteocyte RANKL: New Insights into the Control of Bone Remodeling", Journal of Bone Mineral Research, Vol. 27/3, Wiley, https://doi.org/10.1002/jbmr.1547
Yang, J. et al. (2020), "Blocking Glucocorticoid Signaling in Osteoblasts and Osteocytes Prevents Mechanical Unloading-Induced Cortical Bone Loss", Bone, Vol. 130, Elsevier, Amsterdam, https://doi.org/10.1016/j.bone.2019.115108.
Zhao, Y. et al. (2012), “Autophagy regulates hypoxia-induced osteoclastogenesis through the HIF-1α/BNIP3 signaling pathway”, Journal of Cellular Physiology, Vol. 227/2, Wiley, https://doi.org/10.1002/JCP.22768